Organism: Homo sapiens
Source: CollecTRI2
Regulator class: transcription cofactor
Content: signed links from curated resources and from text mining of abstracts (ExTRI2); counts in brackets are statements of an increase or a decrease

Activated targets (2):
- GSK3B (glycogen synthase kinase 3 beta): ExTRI2; PMID 22532441
- PDGFC (platelet derived growth factor C): ExTRI2; PMID 22095574

Repressed targets (13):
- HIF1A (hypoxia inducible factor 1 subunit alpha): ExTRI2 (8 up, 22 down); PMID 19071119, 11641274, 19726677, 24465898, 26205124, 24867948, 34871543, 18096060 and 24 more
- KIT (KIT proto-oncogene, receptor tyrosine kinase): ExTRI2; PMID 23548624
- SLC2A1 (solute carrier family 2 member 1): ExTRI2 (0 up, 2 down); PMID 25602156, 24465898
- COL3A1 (collagen type III alpha 1 chain): ExTRI2; PMID 30536131
- EPO (erythropoietin): ExTRI2; PMID 18174379, 19683512
- PRKAA1 (protein kinase AMP-activated catalytic subunit alpha 1): ExTRI2; PMID 26303948
- OTUD7B (OTU deubiquitinase 7B): ExTRI2; PMID 31937588
- STC1 (stanniocalcin 1): ExTRI2; PMID 19628018
- MMP14 (matrix metallopeptidase 14): ExTRI2; PMID 36831085
- AMOT (angiomotin): ExTRI2; PMID 37707961
- VEGFA (vascular endothelial growth factor A): ExTRI2 (2 up, 6 down); PMID 25602156, 24465898, 17089387, 18174379, 23376718, 24788094, 14744756
- COL1A1 (collagen type I alpha 1 chain): ExTRI2; PMID 30536131
- CCN2 (cellular communication network factor 2): ExTRI2; PMID 33495813

Targets with no sign in the literature, given a negative sign by the database's default rules (7):
- EPAS1 (endothelial PAS domain protein 1): ExTRI2; PMID 17220275
- KANK3 (KN motif and ankyrin repeat domains 3): ExTRI2; PMID 29047187
- TP53BP2 (tumor protein p53 binding protein 2): ExTRI2; PMID 23606740
- OTUB1 (OTU deubiquitinase, ubiquitin aldehyde binding 1): ExTRI2; PMID 35163456
- CA9 (carbonic anhydrase 9): ExTRI2; PMID 28476026
- GADD45A (growth arrest and DNA damage inducible alpha): ExTRI2; PMID 31914679
- TP63 (tumor protein p63): ExTRI2; PMID 31914679

Regulator: HIF1AN (hypoxia inducible factor 1 subunit alpha inhibitor)
